Complex: CLB1-CDC28 kinase complex
Organism: Saccharomyces cerevisiae S288C
Complex Portal accession: CPX-335

Cyclin-dependent protein kinase complex required for the control of the cell cycle at the G2/M (mitosis) transition. Mitotic cyclin-CDKs (M-CDKs) regulate accurate chromosome segregation through mitosis.

Properties: CDKs have a two-lobed structure. The amino-terminal lobe contains beta-sheets, the carboxy-terminal lobe is rich in alpha-helices, and the active site is sandwiched in-between. In the cyclin-free, monomeric form the CDK catalytic cleft is closed by a region known as the T-loop, preventing enzymatic activity. Cyclin binding leads to a conformational change, enabling activation of catalytic activity.

Gene Ontology: cyclin-dependent protein serine/threonine kinase activity (GO:0004693); G2/M transition of mitotic cell cycle (GO:0000086); cyclin-dependent protein kinase holoenzyme complex (GO:0000307)

Components:
- CDC28 (Cyclin-dependent kinase 1, UniProt P00546)
- CLB1 (G2/mitotic-specific cyclin-1, UniProt P24868)

EC: 2.7.11.22
Evidence: biological system reconstruction evidence based on paralogy evidence used in manual assertion (ECO:0005546)
References: PMID 1849457